polygalacic acid
Mus musculus, Comparative Toxicogenomics Database, MeSH C067722

Polygalacic acid results in increased expression of protein:
- Chat (PMID 26926176)

Interactions in context:
- polygalacic acid inhibits the reaction [Scopolamine results in increased activity of ACHE protein] (PMID 26926176)
- 2-chloro-5-nitrobenzanilide inhibits the reaction [polygalacic acid inhibits the reaction [APP protein alternative form affects the localization of RELA protein]] (PMID 38421141)
- 2-chloro-5-nitrobenzanilide inhibits the reaction [polygalacic acid inhibits the reaction [APP protein alternative form results in increased expression of PPARG protein]] (PMID 38421141)
- 2-chloro-5-nitrobenzanilide inhibits the reaction [polygalacic acid inhibits the reaction [APP protein alternative form results in increased phosphorylation of NFKBIA protein]] (PMID 38421141)
- 2-chloro-5-nitrobenzanilide inhibits the reaction [polygalacic acid inhibits the reaction [APP protein alternative form results in increased phosphorylation of RELA protein]] (PMID 38421141)
- 2-chloro-5-nitrobenzanilide inhibits the reaction [polygalacic acid inhibits the reaction [APP protein alternative form results in increased secretion of IL1B protein]] (PMID 38421141)
- 2-chloro-5-nitrobenzanilide inhibits the reaction [polygalacic acid inhibits the reaction [APP protein alternative form results in increased secretion of IL6 protein]] (PMID 38421141)
- 2-chloro-5-nitrobenzanilide inhibits the reaction [polygalacic acid inhibits the reaction [APP protein alternative form results in increased secretion of TNF protein]] (PMID 38421141)
- polygalacic acid inhibits the reaction [APP protein alternative form affects the localization of RELA protein] (PMID 38421141)
- polygalacic acid inhibits the reaction [APP protein alternative form results in decreased expression of PPARG protein] (PMID 38421141)
- polygalacic acid inhibits the reaction [APP protein alternative form results in increased expression of IL1B protein] (PMID 38421141)
- polygalacic acid inhibits the reaction [APP protein alternative form results in increased expression of IL6 protein] (PMID 38421141)
- polygalacic acid inhibits the reaction [APP protein alternative form results in increased expression of TNF protein] (PMID 38421141)
- polygalacic acid inhibits the reaction [APP protein alternative form results in increased phosphorylation of NFKBIA protein] (PMID 38421141)
- polygalacic acid inhibits the reaction [APP protein alternative form results in increased phosphorylation of RELA protein] (PMID 38421141)
- polygalacic acid inhibits the reaction [Scopolamine results in decreased expression of IL10 protein] (PMID 26926176)
- polygalacic acid inhibits the reaction [Scopolamine results in increased expression of IL1B protein] (PMID 26926176)

Effects on cell and tissue processes:
- polygalacic acid inhibits the reaction [Scopolamine results in increased acetylcholinesterase activity], in Frontal Lobe, Hippocampus (PMID 26926176)
- polygalacic acid results in increased learning or memory (PMID 38421141)
- polygalacic acid inhibits the reaction [Scopolamine results in decreased memory] (PMID 26926176)
- polygalacic acid inhibits the reaction [Scopolamine results in increased negative regulation of superoxide dismutase activity], in Brain (PMID 26926176)
- polygalacic acid inhibits the reaction [APP protein alternative form results in increased positive regulation of neuron apoptotic process], in Neurons, Cell Line, Tumor (PMID 38421141)
